RNF32: innate immunity interactions
Curated in InnateDB. Organism: Homo sapiens.

APP physically associates with RNF32 (physical association). protein array, PMID 21832049